Pathway figure: Role of purinergic receptors in regulation of insulin secretion and Beta-cell survival
Paper: Purinergic signalling in endocrine organs. Geoffrey Burnstock. Purinergic Signal. 2014 Mar;10(1):189-231. PMC3944044, Fig. 3

Caption: Role of purinergic receptors in regulation of insulin secretion and β-cell survival. The facilitative GLUT-2 transporter mediates glucose entry. Glucose metabolism results in production of ATP, which closes the ATP-sensitive channel, KATP. The channel comprises of four Kir6.2 and SUR1 subunits. Closure of KATP depolarises the cell membrane potential and thus opens voltage-gated L-type Ca2+ channels eventually leading to generation of Ca2+ action potentials. Exocytosis of secretory vesicles containing insulin (and ATP) is triggered by increases in the cellular Ca2+. ATP can be also released from parasympathetic and sympathetic nerves. P2 receptors can boost and amplify signals associated with the glucose effect on insulin secretion and on proliferation or apoptosis of β-cells. P2X receptors facilitate Ca2+/Na+ influx and membrane depolarisation, and as a result, they can elicit insulin secretion even at low glucose concentrations. Some P2Y receptors increase cellular Ca2+ and activate protein kinase C (PKC) pathways. In addition, other P2Y and adenosine receptors affect the cyclic AMP pathway and possibly Epac signalling. At high adenosine concentrations, adenosine would be transported into the β-cell and exert metabolic effects. Receptors leading to increased insulin secretion are shown in green, those inhibiting insulin secretion are in red. Receptors affecting cell proliferation are in blue and those stimulating apoptosis purple. Receptors depicted here are taken from functional studies and the prefixes refer to rat, mouse or human receptors. (Reproduced from [], updated from [], with permission from The Society of Endocrinology.)
